CAT (catalase)
Signalling relations curated in SPIKE. Organism: Homo sapiens.

- Upstream: Foxos activates (+) CAT by transcription regulation [Tothova 2007, PMID 18371346]
- Upstream: ABL2 activates (+) CAT by phosphorylation [Cao 2003, PMID 12777400] [Colicelli 2010, PMID 20841568]
- Upstream: ABL1 activates (+) CAT by phosphorylation [Cao 2003, PMID 12777400] [Colicelli 2010, PMID 20841568]
- Upstream: FOXO3 activates (+) CAT by transcription regulation [Nemoto 2002, PMID 11884717]
- Interacts with: KPNA5 (IP) [PMID 16713569]; PTPN11 (IP) [PMID 15556604]; PSMA1 (IP) [PMID 16713569]; KPNA6 (IP) [PMID 16713569]